Inflammation Joins the “Niche”
Inflammation Joins the “Niche”. Héctor Peinado, et al. Cancer Cell. 2008 Nov 4;14(5):347-349. PMC2951628, F1

Both S100A8 and S100A9 induce the expression of SAA3 specifically in future metastasis sites in the lung, promoting Mac1+ myeloid and endothelial cell engraftment. In this process, SAA3 promotes its own secretion by a positive feedback mechanism mediated by TLR4 and induces NF-κB signaling pathway activation (left). This inflammation-like state accelerates the future recruitment of tumor cells (right).

Automatic matches of the figure's words to Homo sapiens gene names (unchecked): S100A8, S100A9, TLR4, AN
